Rpl3: innate immunity interactions
Curated in InnateDB. Organism: Mus musculus.

- Complex of 3 interactors (physical association). anti tag coimmunoprecipitation, B cell, spleen, PMID 23553835
- Eed interacts with Rpl3 (physical association). coimmunoprecipitation, stem cell, embryo, PMID 24457600; affinity chromatography technology, PMID 24457600